A KEGG ortholog group

Pathways:
* Ribosome biogenesis in eukaryotes (map03008)

Functional classification:
* KEGG Orthology (KO) > Brite Hierarchies > Protein families: genetic information processing > Ribosome biogenesis
* KEGG Orthology (KO) > Brite Hierarchies > RNA family > Non-coding RNAs
* Ribosome biogenesis > Related small nucleolar RNAs > Box C/D snoRNAs > SnoRNAs involved in processing reactions
* Non-coding RNAs > Small nucleolar RNA

This ortholog is small nucleolar RNA SNORD3.
KEGG ortholog K14483
Symbol: SNORD3, U3, SNR17

Genes in model organisms:
* Homo sapiens (human): SNORD3F, SNORD3G, SNORD3J, SNORD3I, SNORD3E, SNORD3H, SNORD3K, 124900922, 124901220, 124901221, 124901505, 124901506, 124901507, 124901508, 124901509, 124901858, 124901859, 124901860, 124902100, 124902101, 124902595, 124902596, 124902847, 124903435, 124903436, 124903594, 124903595, 124904151, 124904381, 124904666, 124904668, 124904669, 124904802, 124904804, 124904983, 124905065, 124905290, 124905291, 124905292, 124905415, 124906193, 124906194, 124906195, 124906377, 124906378, 124906379, 124906380, 124906381, 124906382, SNORD3B-1, SNORD3A, SNORD3B-2, SNORD3C, SNORD3D
* Mus musculus (house mouse): Gm57524, Gm24826, Gm24949, Gm57586, Gm25203, Snord3a, Snord3b1, Snord3b2, Snord3b3, Snord3b4
* Drosophila melanogaster (fruit fly): Dmel_CR33628, Dmel_CR33662, Dmel_CR33921
* Caenorhabditis elegans (nematode): T19C4.11
* Saccharomyces cerevisiae (budding yeast): SNR17A, SNR17B
* Arabidopsis thaliana (thale cress): U3B, U3D
* Rattus norvegicus (rat): 120095489, 120095492, U3l5, U3l11

References:
* Beltrame M and Tollervey D. Base pairing between U3 and the pre-ribosomal RNA is required for 18S rRNA synthesis. EMBO J 14:4350-6 (1995) PMID:7556076
* Venema J and Tollervey D. Ribosome synthesis in Saccharomyces cerevisiae. Annu Rev Genet 33:261-311 (1999) doi:10.1146/annurev.genet.33.1.261
* Knox AA et al. A weak C' box renders U3 snoRNA levels dependent on hU3-55K binding. Mol Cell Biol 31:2404-12 (2011) doi:10.1128/MCB.05067-11
